Synthesis and degradation of ketone bodies in Saccharomyces cerevisiae S288C
Subsystem of Smallbone2013 - Yeast metabolic model with linlog rate law (BioModels BIOMD0000000471), a genome-scale metabolic model of Saccharomyces cerevisiae S288C. It holds 1 reaction.
The model assigns no subsystems; reactions are grouped by the KEGG pathway of their KEGG reaction, so a group may be only a fragment of its pathway.

- acetoacetyl-CoA + acetyl-CoA ⇌ 3-hydroxy-3-methylglutaryl-CoA + CoA in the cell. hydroxymethylglutaryl CoA synthase, no gene assigned.